Organism: Bacillus subtilis 168
Source: SubtiWiki

Genes in order:
1. rsbP (BSU_34110): protein serine phosphatase, energy PP2C
2. rsbQ (BSU_34100): butenolide hydrolase

Operon: rsbP to rsbQ operon
